Data on one enzyme class from the literature (BRENDA)
Natural substrates and products in Rattus norvegicus: acyl-CoA + H2O -> CoA + a carboxylate [Alexson 1989, Wilcke 1994]; propionyl-CoA + H2O -> CoA + propionate (ensures that the propionyl-CoA level in mitochondria is not detrimentally increased) [Alexson 1989]
Substrates and products in Rattus norvegicus: acetyl-CoA + H2O -> acetate + CoA (low activity) [Alexson 1989]; propionyl-CoA + H2O -> CoA + propionate (best substrate) [Alexson 1989]; acetoacetyl-CoA + H2O -> acetoacetate + CoA (specific) [Svensson 1996]; propionyl-CoA + H2O -> CoA + propionate [Wilcke 1994]
Activators (+) in Rattus norvegicus: 2,2'-(1,10-decanediyldisulfanediyl)diacetic acid (stimulate the liver enzyme in the light-mitochondrial fraction) [Garras 1995]; no stimulation by NADH [Garras 1995]; cold acclimation induces enzyme activity [Alexson 1989]; di(2-ethylhexyl)phthalate (3.5fold stimulation) [Svensson 1996]; di(2-ethylhexyl)phthalate (1-2fold increased activity) [Wilcke 1994]
Inhibitors (-) in Rattus norvegicus: beta-NADH (91% inhibition at 0.4 mM; regulatory function) [Alexson 1989]
Localisation in Rattus norvegicus: cytosol (low amount) [Garras 1995]; mitochondrion (liver enzyme is mainly located in the light-mitochondrial fraction) [Garras 1995]; peroxisome (highest activity) [Garras 1995]; mitochondrial matrix [Alexson 1989]; mitochondrion [Alexson 1989, Svensson 1996, Wilcke 1994]; submitochondrial and subcellular distribution [Alexson 1989]; peroxisome [Wilcke 1994]
Source tissue in Rattus norvegicus: liver [Garras 1995, Svensson 1996, Wilcke 1994]; brown adipose tissue [Alexson 1989]
Molecular weight in Rattus norvegicus: 240000 Da (at least, gel filtration) [Alexson 1989]
pH optimum in Rattus norvegicus: 6.8 (assay at) [Garras 1995]; 7.4 (assay at) [Alexson 1989, Svensson 1996]
Temperature optimum in Rattus norvegicus: 37 °C (assay at) [Garras 1995]; 23 °C (assay at) [Svensson 1996]
Purification in Rattus norvegicus: partial [Alexson 1989, Svensson 1996]
Natural substrates and products in Mesocricetus auratus: acyl-CoA + H2O -> CoA + a carboxylate [Alexson 1988]
Substrates and products in Mesocricetus auratus: malonyl-CoA + H2O -> malonate + CoA (very poor substrate) [Alexson 1988]; propionyl-CoA + H2O -> CoA + propionate (best substrate) [Alexson 1988]
Cofactors in Mesocricetus auratus: ADP (requirement) [Alexson 1988]
Metals and ions in Mesocricetus auratus: Ca2+ (activation, Km-value: 0.3 mM) [Alexson 1988]; K+ (activation) [Alexson 1988]; Mg2+ (activation) [Alexson 1988]; no activation by Na+ [Alexson 1988]
Activators (+) in Mesocricetus auratus: cold acclimation induces enzyme activity [Alexson 1988]; no activation by ATP or AMP [Alexson 1988]
Inhibitors (-) in Mesocricetus auratus: AMP (inhibitory at high concentration) [Alexson 1988]; ATP (inhibitory at high concentration) [Alexson 1988]; beta-NADH (stereospecific: not alpha-NADH, reversible by ADP or Ca2+, not by Mg2+) [Alexson 1988]; Cd2+ [Alexson 1988]; no inhibition by alpha-NADH, NADPH, NAD+, EDTA or EGTA [Alexson 1988]; Ni2+ [Alexson 1988]
KM in Mesocricetus auratus: 0.013 mM for ADP (pH 7.4, 25°C) [Alexson 1988]; 0.3 mM for Ca2+ (pH 7.4, 25°C) [Alexson 1988]
Localisation in Mesocricetus auratus: mitochondrial matrix (submitochondrial distribution) [Alexson 1988]; mitochondrion [Alexson 1988]; submitochondrial and subcellular distribution [Alexson 1988]
Source tissue in Mesocricetus auratus: brown adipose tissue [Alexson 1988]; not in liver tissue [Alexson 1988]
pH optimum in Mesocricetus auratus: 7.4 (assay at) [Alexson 1988]
Temperature optimum in Mesocricetus auratus: 25 °C (assay at) [Alexson 1988]
Thermal stability in Mesocricetus auratus: 25 °C (t1/2: 1 min, in buffer with Triton X-100 but without substrates, decrease of activity in intact mitochondria, ADP stabilizes: t1/2: 1 h, substrates protect) [Alexson 1988]
Stability in Mesocricetus auratus: ADP stabilizes [Alexson 1988]
Natural substrates and products in Mus musculus: an acyl-CoA + H2O -> CoA + a carboxylate [Westin 2008]; acyl-CoA thioesterase produces free fatty acids [Westin 2008]; peroxisomal carnitine acyl-CoA thioesterases and acyltransferases are differently expressed to function as complementary enzymes for transport of beta-oxidation metabolites [Westin 2008]
Cofactors in Mus musculus: ADP [Westin 2008]
Localisation in Mus musculus: peroxisome [Westin 2008]
Source tissue in Mus musculus: brain (low expression of Acot12) [Westin 2008]; brown adipose tissue (low expression of Acot12) [Westin 2008]; heart (low expression of Acot12) [Westin 2008]; intestine (proximal, high expression of Acot12) [Westin 2008]; kidney (high expression of Acot12) [Westin 2008]; liver (high expression of Acot12) [Westin 2008]; lung (low expression of Acot12) [Westin 2008]; spleen (low expression of Acot12) [Westin 2008]; white adipose tissue (low expression of Acot12) [Westin 2008]

Enzyme: EC 3.1.2.18: ADP-dependent short-chain-acyl-CoA hydrolase.
KEGG pathways: Butanoate metabolism; Pyruvate metabolism
MetaCyc pathways: 2-oxobutanoate degradation II; isopropanol biosynthesis (engineered)
BRENDA pathways: acetate fermentation; acetyl CoA biosynthesis
Protein in Rattus norvegicus: studied in [Garras 1995, Wilcke 1994]; adult femal Sprague-Dawley rats [Alexson 1989]; male sprague-dawley rats [Svensson 1996]
Protein in Mesocricetus auratus: Syrian hamster, adult female, acclimated to cold [Alexson 1988]
Protein in Mus musculus: male Sv/129 mice [Westin 2008]
Names used in Mus musculus: Acot12 [Westin 2008]; Acot15 [Westin 2008]; Acot8 [Westin 2008]; acyl-CoA hydrolase [Westin 2008]; acyl-CoA thioesterase [Westin 2008]

References:
[Garras 1995] Garras, A.; Asiedu, D.K.; Berge, R.K. Subcellular localisation and induction of NADH-sensitive acetyl-CoA hydrolase and propionyl-CoA hydrolase activities in rat liver under lipogenic conditions after treatment with sulfur-substituted fatty acids (1995), Biochim. Biophys. Acta, 1255, 154-160.
[Alexson 1988] Alexson, S.E.H.; Nedergard, J. A novel type of short- and medium-chain acyl-CoA hydrolases in brown adipose tissue mitochondria (1988), J. Biol. Chem., 263, 13564-13571.
[Alexson 1989] Alexson, S.E.H.; Svensson, L.T.; Nedergaard, J. NADH-sensitive propionyl-CoA hydrolase in brown adipose tissue mitochondria of the rat (1989), Biochim. Biophys. Acta, 1005, 13-19.
[Svensson 1996] Svensson, L.T.; Kilpelaeinen, S.H.; Hiltunen, J.K.; Alexson, S.E.H. Characterization and isolation of enzymes that hydrolyze short-chain acyl-CoA in rat liver mitochondria (1996), Eur. J. Biochem., 239, 526-531.
[Wilcke 1994] Wilcke, M.; Alexson, S.E.H. Characterization of acyl-CoA thioesterase activity in isolated rat liver peroxisomes. Partial purification and characterization of a long-chain acyl-CoA thioesterase (1994), Eur. J. Biochem., 222, 803-811.
[Westin 2008] Westin, M.A.; Hunt, M.C.; Alexson, S.E. Short- and medium-chain carnitine acyltransferases and acyl-CoA thioesterases in mouse provide complementary systems for transport of beta-oxidation products out of peroxisomes (2008), Cell. Mol. Life Sci., 65, 982-990.